RIPK1-TLR3-TRIF complex
Homo sapiens, CORUM

TRIF functions as adaptor for TLR3 and RIPK1.

Synonyms: RIP1-TLR3-TRIF complex
Functions: pattern recognition receptor signaling pathway; toll-like receptor signaling pathway; MyD88-independent toll-like receptor signaling pathway; toll-like receptor 3 signaling pathway; TRIF-dependent toll-like receptor signaling pathway; response to dsRNA; innate immune response; positive regulation of NF-kappaB transcription factor activity; defense response to virus
Cell line: HEK293T cells
Purification: coimmunoprecipitation
Reference: PMID 15064760

Subunits (3):
- RIPK1 (receptor interacting serine/threonine kinase 1): Receptor-interacting serine/threonine-protein kinase 1
- TICAM1 (TIR domain containing adaptor molecule 1): TIR domain-containing adapter molecule 1
- TLR3 (toll like receptor 3): Toll-like receptor 3
